Source: MetaCyc pathway diagram

Processes:
1. des-acyl avenacin A + benzoyl-β-D-glucopyranose => avenacin A-2 + D-glucopyranose
   catalysed by: SCPL desacyl avenacin acyltransferase (small subunit SCPL1, large subunit SCPL1)

The pathway described above is: avenacin A-2 biosynthesis

Identifier: PWY-7474
